RHEA:27650: uridine/cytidine kinase

Enzyme classification: EC 2.7.1.48, uridine/cytidine kinase
Equation: uridine + GTP = UMP + GDP + H(+)
Left side:
- uridine: CHEBI:16704; formula C9H12N2O6, charge 0; SMILES O=c1ccn([C@@H]2O[C@H](CO)[C@@H](O)[C@H]2O)c(=O)[nH]1
- GTP [GTP(4−)]: CHEBI:37565; formula C10H12N5O14P3, charge -4; SMILES Nc1nc2c(ncn2[C@@H]2O[C@H](COP(=O)([O-])OP(=O)([O-])OP(=O)([O-])[O-])[C@@H](O)[C@H]2O)c(=O)[nH]1
Right side:
- UMP [uridine 5'-monophosphate(2−)]: CHEBI:57865; formula C9H11N2O9P, charge -2; SMILES O=c1ccn([C@@H]2O[C@H](COP(=O)([O-])[O-])[C@@H](O)[C@H]2O)c(=O)[nH]1
- GDP [GDP(3−)]: CHEBI:58189; formula C10H12N5O11P2, charge -3; SMILES Nc1nc2c(ncn2[C@@H]2O[C@H](COP(=O)([O-])OP(=O)([O-])[O-])[C@@H](O)[C@H]2O)c(=O)[nH]1
- H(+) [hydron]: CHEBI:15378; formula H, charge 1; SMILES [H+]
Reaction SMILES (left to right): O=C1C=CN([C@@H]2O[C@H](CO)[C@@H](O)[C@H]2O)C(=O)N1.NC1=NC2=C(N=CN2[C@@H]2O[C@H](COP(=O)([O-])OP(=O)([O-])OP(=O)([O-])[O-])[C@@H](O)[C@H]2O)C(=O)N1>>O=C1C=CN([C@@H]2O[C@H](COP(=O)([O-])[O-])[C@@H](O)[C@H]2O)C(=O)N1.NC1=NC2=C(N=CN2[C@@H]2O[C@H](COP(=O)([O-])OP(=O)([O-])[O-])[C@@H](O)[C@H]2O)C(=O)N1.[H+]
Status: approved, chemically balanced.
Cross-references: EcoCyc URKI-RXN; MetaCyc URKI-RXN; KEGG R00968

Literature: PMID:211379
